Granzyme-mediated (GZMA) activation of pyroptosis (GSDMB isoform 4) (Human)
Organism: Homo sapiens
Type: Gene Ontology causal activity model
Gene products: GSDMB, GZMA, PRF1

Activities:
1. wide pore channel activity, enabled by PRF1 [direct assay: PMID 20038786]
   input: GZMA [PMID 20038786]
   occurs in: plasma membrane [PMID 20038786]
   part of: protein transmembrane transport (part of protein import) [PMID 20038786]
   is causally upstream of, positive effect (+) step 2 (GZMA serine-type endopeptidase activity)

2. serine-type endopeptidase activity, enabled by GZMA [direct assay: PMID 32299851]
   input: GSDMB [PMID 32299851]
   occurs in: cytoplasm [PMID 20038786]
   part of: protein maturation (part of granzyme-mediated programmed cell death signaling pathway) [PMID 32299851]
   directly positively regulates (+) step 3 (GSDMB phospholipid binding) [direct assay: PMID 32299851]

3. phospholipid binding, enabled by GSDMB [direct assay: PMID 28154144]
   occurs in: plasma membrane [PMID 28154144]
   part of: cytotoxic T cell pyroptotic cell death [PMID 28154144]
   directly positively regulates (+) step 4 (GSDMB wide pore channel activity) [direct assay: PMID 28154144]

4. wide pore channel activity, enabled by GSDMB [direct assay: PMID 32299851]
   occurs in: plasma membrane [PMID 32299851]
   part of: cytotoxic T cell pyroptotic cell death [PMID 32299851]